Curated chemical-gene interactions, Comparative Toxicogenomics Database
Organism: Rattus norvegicus

The compound binds to protein:
- Drd2 (PMID 12191584)

The compound results in increased secretion of protein:
- Prl (PMID 12106810)

Interactions in context:
- Bromocriptine inhibits the reaction [the compound results in increased secretion of PRL protein] (PMID 12106810)
- carmoxirole inhibits the reaction [the compound results in increased secretion of PRL protein] (PMID 12106810)

Compound: Amisulpride (MeSH D000077582)
